UDP-N-acetyl-alpha-D-glucosamine biosynthesis in Yersinia pestis bv. Antiqua (strain Nepal516)

Class: Nucleotide-sugar biosynthesis

Sub-pathway: N-acetyl-alpha-D-glucosamine 1-phosphate from alpha-D-glucosamine 6-phosphate (route II)
Step 2 of 2: Bifunctional protein GlmU, gene glmU (YPN_3976), UniProt Q1CCH7, EC 2.7.7.23, 2.3.1.157
  alpha-D-glucosamine 1-phosphate + acetyl-CoA = N-acetyl-alpha-D-glucosamine 1-phosphate + CoA + H(+) [RHEA:13725]
  N-acetyl-alpha-D-glucosamine 1-phosphate + UTP + H(+) = UDP-N-acetyl-alpha-D-glucosamine + diphosphate [RHEA:13509]
  Cofactors: Mg(2+)
  Location: Cytoplasm
  Evidence for the pathway: by sequence model

Sub-pathway: UDP-N-acetyl-alpha-D-glucosamine from N-acetyl-alpha-D-glucosamine 1-phosphate
Step 1 of 1: Bifunctional protein GlmU, gene glmU (YPN_3976), UniProt Q1CCH7, EC 2.7.7.23, 2.3.1.157
  alpha-D-glucosamine 1-phosphate + acetyl-CoA = N-acetyl-alpha-D-glucosamine 1-phosphate + CoA + H(+) [RHEA:13725]
  N-acetyl-alpha-D-glucosamine 1-phosphate + UTP + H(+) = UDP-N-acetyl-alpha-D-glucosamine + diphosphate [RHEA:13509]
  Cofactors: Mg(2+)
  Location: Cytoplasm
  Evidence for the pathway: by sequence model
